5S-DNA-TFIIIA-TFIIIC2-TFIIIB subcomplex
Homo sapiens, CORUM

This complex has to be complemented with TFIIIC1 and RNA polymerase III (pol III) for full transcriptional activity. Adding pol III to an isolated quaternary 5S-DNA-TFIIIA-TFIIIC2-TFIIIB-beta complex does not suffice for transcription, but the further addition of TFIIIC1 is absolutely required.

Functions: DNA binding; nucleus; regulation of DNA-templated transcription; regulation of RNA biosynthetic process
Purification: affinity chromatography technology; molecular sieving
Reference: PMID 12711686

Subunits (9):
- GTF3C4 (general transcription factor IIIC subunit 4): General transcription factor 3C polypeptide 4
- GTF3C2 (general transcription factor IIIC subunit 2): General transcription factor 3C polypeptide 2
- GTF3C1 (general transcription factor IIIC subunit 1): General transcription factor 3C polypeptide 1
- GTF3C5 (general transcription factor IIIC subunit 5): General transcription factor 3C polypeptide 5
- GTF3A (general transcription factor IIIA): Transcription factor IIIA
- GTF3C3 (general transcription factor IIIC subunit 3): General transcription factor 3C polypeptide 3
- BRF1 (BRF1 general transcription factor IIIB subunit): Transcription factor IIIB 90 kDa subunit
- BDP1 (BDP1 general transcription factor IIIB subunit): Transcription factor TFIIIB component B'' homolog
- TBP (TATA-box binding protein): TATA-box-binding protein
